N(6)-L-threonylcarbamoyladenosine(37) in tRNA (cpd41826) in ModelSEED biochemistry

Formed in:
- L-Threonylcarbamoyladenylate + adenosine(37) in tRNA <=> AMP + H+ + N(6)-L-threonylcarbamoyladenosine(37) in tRNA (rxn50598)
Consumed in:
- S-Adenosyl-L-methionine + Donor-H2 + N(6)-L-threonylcarbamoyladenosine(37) in tRNA + [sulfur carrier]-SH <=> L-Methionine + H+ + 5'-Deoxyadenosine + Sulfur-Acceptors + 2-sulfanyl-N(6)-L-threonylcarbamoyladenosine(37) in tRNA + [sulfur carrier]-H (rxn50600)
- 2 S-Adenosyl-L-methionine + Donor-H2 + N(6)-L-threonylcarbamoyladenosine(37) in tRNA + [sulfur carrier]-SH <=> S-Adenosyl-homocysteine + L-Methionine + 2 H+ + 5'-Deoxyadenosine + Sulfur-Acceptors + 2-methylsulfanyl-N(6)-L-threonylcarbamoyladenosine(37) in tRNA + [sulfur carrier]-H (rxn50601)
- S-Adenosyl-L-methionine + N(6)-L-threonylcarbamoyladenosine(37) in tRNA <=> S-Adenosyl-homocysteine + H+ + N(6)-methyl,N(6)-L-threonylcarbamoyladenosine(37) in tRNA (rxn56837)